# Gbeta/gamma-KCNJ signaling
KEGG network element N01889, Homo sapiens
Type: Reference

[Definition]
(GNAI,GNAO) // (GNB+GNG) -> KCNJ

[Steps]
Step 1: (GNAI,GNAO) (((GNAI1, GNAI2, GNAI3), GNAO1)) has lost its interaction with (GNB+GNG) ((GNB1, GNB2, GNB3, GNB4, GNB5)+(GNG2, GNG3, GNG4, GNG5, GNG7, GNG8, GNG10, GNG11, GNG12, GNG13, GNGT1, GNGT2)).
Step 2: (GNB+GNG) activates KCNJ (KCNJ3, KCNJ5, KCNJ6, KCNJ9).

[Genes]
GNAI1; G protein subunit alpha i1 (GeneID 2770)
GNAI2; G protein subunit alpha i2 (GeneID 2771)
GNAI3; G protein subunit alpha i3 (GeneID 2773)
GNAO1; G protein subunit alpha o1 (GeneID 2775)
GNB1; G protein subunit beta 1 (GeneID 2782)
GNB2; G protein subunit beta 2 (GeneID 2783)
GNB3; G protein subunit beta 3 (GeneID 2784)
GNB4; G protein subunit beta 4 (GeneID 59345)
GNB5; G protein subunit beta 5 (GeneID 10681)
GNG2; G protein subunit gamma 2 (GeneID 54331)
GNG3; G protein subunit gamma 3 (GeneID 2785)
GNG4; G protein subunit gamma 4 (GeneID 2786)
GNG5; G protein subunit gamma 5 (GeneID 2787)
GNG7; G protein subunit gamma 7 (GeneID 2788)
GNG8; G protein subunit gamma 8 (GeneID 94235)
GNG10; G protein subunit gamma 10 (GeneID 2790)
GNG11; G protein subunit gamma 11 (GeneID 2791)
GNG12; G protein subunit gamma 12 (GeneID 55970)
GNG13; G protein subunit gamma 13 (GeneID 51764)
GNGT1; G protein subunit gamma transducin 1 (GeneID 2792)
GNGT2; G protein subunit gamma transducin 2 (GeneID 2793)
KCNJ3; potassium inwardly rectifying channel subfamily J member 3 (GeneID 3760)
KCNJ5; potassium inwardly rectifying channel subfamily J member 5 (GeneID 3762)
KCNJ6; potassium inwardly rectifying channel subfamily J member 6 (GeneID 3763)
KCNJ9; potassium inwardly rectifying channel subfamily J member 9 (GeneID 3765)

[Network maps]
Neuroactive ligand signaling (nt06544)

[Pathways]
GABAergic synapse (hsa04727)

[References]
Cooper MS and Przebinda AS. Synaptic conversion of chloride-dependent synapses in spinal nociceptive circuits: roles in neuropathic pain. Pain Res Treat 2011:738645 (2011) doi:10.1155/2011/738645
Higley MJ. Localized GABAergic inhibition of dendritic Ca(2+) signalling. Nat Rev Neurosci 15:567-72 (2014) doi:10.1038/nrn3803
Govindpani K et al. Towards a Better Understanding of GABAergic Remodeling in Alzheimer's Disease. Int J Mol Sci 18:ijms18081813 (2017) doi:10.3390/ijms18081813
